Reaction: 200 UDP + 601 LPS = 200 alpha-Kdo-(2->4)-alpha-Kdo-(2->6)-lipid A (E. coli) + 200 generic udp-polysaccharide
Not balanced or not checked.
Compounds:
- UDP (MNXM1102128; chebi:58223), C9H11N2O12P2, charge -3, SMILES O=C1C=CN([C@@H]2O[C@H](COP(=O)([O-])OP(=O)([O-])[O-])[C@@H](O)[C@H]2O)C(=O)N1
- LPS (MNXM738758; seedM:cpd11649)
- alpha-Kdo-(2->4)-alpha-Kdo-(2->6)-lipid A (E. coli) (MNXM730505; chebi:58540), C110H196N2O39P2, charge -6, SMILES CCCCCCCCCCCCCC(=O)O[C@H](CCCCCCCCCCC)CC(=O)O[C@@H]1[C@@H](NC(=O)C[C@@H](CCCCCCCCCCC)OC(=O)CCCCCCCCCCC)[C@H](OC[C@H]2O[C@H](OP(=O)([O-])[O-])[C@H](NC(=O)C[C@H](O)CCCCCCCCCCC)[C@@H](OC(=O)C[C@H](O)CCCCCCCCCCC)[C@@H]2O)O[C@H](CO[C@]2(C(=O)[O-])C[C@@H](O[C@]3(C(=O)[O-])C[C@@H](O)[C@@H](O)[C@@H]([C@H](O)CO)O3)[C@@H](O)[C@@H]([C@H](O)CO)O2)[C@H]1OP(=O)([O-])[O-]
- generic udp-polysaccharide (MNXM8647; seedM:cpd16667)

The same reaction in each source database:
- ModelSEED: kdo2-lipid a + generic udp-polysaccharide = UDP + 3.005 LPS

Names: generic lps assembly; LPSSYN-RXN

Source identifiers: ModelSEED rxn12305
MetaNetX MNXR144777
